Causal activity model. Organism: Mus musculus.

1. activity of Bola3 [mutant phenotype: PMID 32313871]
   occurs in: brown fat [PMID 32313871]
   is causally upstream of or within iron-sulfur cluster assembly [mutant phenotype: PMID 32313871]

2. activity of Bola3 [mutant phenotype: PMID 32313871]
   occurs in: mitochondrion [PMID 32313871]
   is causally upstream of or within protein lipoylation [mutant phenotype: PMID 32313871]

3. activity of Bola3 [mutant phenotype: PMID 32313871]
   occurs in: brown fat [PMID 32313871]
   is causally upstream of or within adaptive thermogenesis [mutant phenotype: PMID 32313871]

4. activity of Bola3 [mutant phenotype: PMID 32313871]
   is causally upstream of or within glucose metabolic process [mutant phenotype: PMID 32313871]

5. activity of Bola3 [mutant phenotype: PMID 32313871]
   is causally upstream of or within energy homeostasis [mutant phenotype: PMID 32313871]

6. activity of Bola3 [mutant phenotype: PMID 32313871]
   is causally upstream of or within response to lipoic acid [mutant phenotype: PMID 32313871]

Gene products: Bola3

Model: Bola3 mouse PMID:32313871